impaired, ion channels leads to Altered, Action Potential
Key event relationship 701, AOP-Wiki
Upstream event: impaired, ion channels
Downstream event: Altered, Action Potential

Part of:
- Altered ion channel activity leading impaired heart function (AOP 104)